Koduru2022 - Lactococcus lactis subsp. cremoris MG1363 (BioModels MODEL2210190011): Arginine and proline metabolism
Organism: Lactococcus lactis
17 reactions and 17 genes.

1. acetylornithine deacetylase (ACODA), EC 3.5.1.16
   N2 Acetyl L ornithine + H2O → Acetate + L_Ornithine  (cytosol)
   Genes: COBRAProtein26 or COBRAProtein27

2. ornithine carbamoyltransferase (OCBT), EC 2.1.3.3
   Carbamoyl_phosphate + L_Ornithine ⇌ L_Citrulline + H + Phosphate  (cytosol)
   Genes: COBRAProtein396 or COBRAProtein395

3. ornithine cyclodeaminase (ORNCD), EC 4.3.1.12
   L_Ornithine → H + Ammonia + L_Proline  (cytosol)
   Genes: COBRAProtein403

4. ornithine transacetylase (ORNTAC), EC 2.3.1.35
   N2 Acetyl L ornithine + L_Glutamate ⇌ N Acetyl L glutamate + L_Ornithine  (cytosol)
   Genes: COBRAProtein404

5. acetylglutamate kinase (ACGK), EC 2.7.2.8
   N Acetyl L glutamate + ATP → N Acetyl L glutamyl 5 phosphate + ADP  (cytosol)
   Genes: COBRAProtein17

6. N acetyl g glutamyl phosphate reductase (AGPR), EC 1.2.1.38
   N Acetyl L glutamate 5 semialdehyde + NADP+ + Phosphate ⇌ N Acetyl L glutamyl 5 phosphate + H + Nicotinamide adenine dinucleotide phosphate reduced  (cytosol)
   Genes: COBRAProtein55

7. L ornithine carboxy lyase putrescine forming (ORNDC), EC 4.1.1.17
   H + L_Ornithine → CO2 + Putrescine  (cytosol)
   Genes: COBRAProtein167

8. argininosuccinate lyase (ARGSL), EC 4.3.2.1
   N omega L Arginino succinate ⇌ L_Arginine + Fumarate  (cytosol)
   Genes: COBRAProtein83

9. arginine deiminase (ARGD), EC 3.5.3.6
   L_Arginine + H2O → L_Citrulline + H + Ammonia  (cytosol)
   Genes: COBRAProtein81

10. Carbamate kinase reversible (CBMKr), EC 2.7.2.2
   ATP + CO2 + Ammonium ⇌ ADP + Carbamoyl_phosphate + 2 H  (cytosol)
   Genes: COBRAProtein120 or COBRAProtein119

11. carbamoyl phosphate N2 acetyl L ornithine carbamoyltransferase (CPACOCT), EC 2.1.3.9
   N2 Acetyl L ornithine + Carbamoyl_phosphate → N-acetylcitrulline + Diphosphate  (cytosol)
   Genes: COBRAProtein526

12. glutamate 5 kinase (GLU5K), EC 2.7.2.11
   ATP + L_Glutamate → ADP + L Glutamate 5 phosphate  (cytosol)
   Genes: COBRAProtein266

13. glutamate 5 semialdehyde dehydrogenase (G5SD), EC 1.2.1.41
   L Glutamate 5 phosphate + H + Nicotinamide adenine dinucleotide phosphate reduced → L Glutamate 5 semialdehyde + NADP+ + Phosphate  (cytosol)
   Genes: COBRAProtein237

14. L glutamate 5 semialdehyde dehydratase spontaneous (G5SADs)
   L Glutamate 5 semialdehyde ⇌ 1 Pyrroline 5 carboxylate + H2O + H  (cytosol)

15. pyrroline 5 carboxylate reductase (P5CR), EC 1.5.1.2
   1 Pyrroline 5 carboxylate + 2 H + Nicotinamide adenine dinucleotide phosphate reduced → NADP+ + L_Proline  (cytosol)
   Genes: COBRAProtein406

16. L-Proline:NAD+ 5-oxidoreductase (P5CRx), EC 1.5.1.2
   1 Pyrroline 5 carboxylate + 2 H + Nicotinamide adenine dinucleotide reduced → NAD+ + L_Proline  (cytosol)
   Genes: COBRAProtein406

17. N-acetylglutamate synthase (ACGS), EC 2.3.1.1
   Acetyl_CoA + L_Glutamate → N Acetyl L glutamate + Coenzyme_A + H  (cytosol)
   Genes: COBRAProtein404

Genes: COBRAProtein17, COBRAProtein26, COBRAProtein27, COBRAProtein55, COBRAProtein81, COBRAProtein83, COBRAProtein120, COBRAProtein119, COBRAProtein237, COBRAProtein266, COBRAProtein396, COBRAProtein395, COBRAProtein403, COBRAProtein404, COBRAProtein406, COBRAProtein526, COBRAProtein167